linoleoyl ethanolamide
Danio rerio, Comparative Toxicogenomics Database, MeSH C109347

Effects on cell and tissue processes:
- linoleoyl ethanolamide affects embryonic liver development, in Embryo, Nonmammalian, Liver (PMID 26884397)
